EC 3.1.21.1: deoxyribonuclease I (BRENDA) (part 3 of 7)
Metals and ions in Bos taurus: Ca2+ (addition of Ca2+ stabilizes the enzyme, facilitates second cut in double-stranded DNA) [Bellard 1989]; Mg2+ (presence of Mg2+ alone leads to cutting only one of the two strands) [Bellard 1989]; Mn2+ [Bellard 1989, Junowicz 1973, Poulos 1972]; Ca2+ (activation at 1 mM) [Cobianchi 1987]; Ca2+ (2 Ca2+ bound to the enzyme under crystallization conditions) [Suck 1984]; Ca2+ (activation at 0.1 mM) [Kreuder 1984]; Ca2+ (activation synergistic with Mg2+) [Kreuder 1984]; Mg2+ (5% activation) [Kreuder 1984]; Mg2+ (activation synergistic with Ca2+) [Kreuder 1984, Junowicz 1973]; Ba2+ can substitute for Ca2+, but less effective [Moore 1981]; Ca2+ resistance to proteolysis conveyed by Ca2+ [Moore 1981]; Ca2+ activation synergistic with Mg2+ [Moore 1981]; Co2+ can substitute for Mg2+, but only 10% efficiency [Moore 1981]; Mg2+ enzyme about 99.5% inactive if Ca2+ contamination is reduced to a minimum, must bind to the substrate, whereas Ca2+ must bind to the enzyme [Moore 1981]; Mn2+ can substitute for Mg2+ [Moore 1981]; Sr2+ can substitute for Ca2+, but less effective [Moore 1981]; Mn2+ (most active, faster production of linear form of supercoiled DNA) [Funkakoshi 1980]; Ca2+ (Ca2+-binding causes a conformational change that maintains a more active structure of the enzyme) [Lizarraga 1978]; Ba2+ [Junowicz 1973]; Ca2+ [Junowicz 1973, Poulos 1972, Chen 2008b]; Cd2+ [Junowicz 1973]; Co2+ [Junowicz 1973]; Sr2+ [Junowicz 1973]; Zn2+ [Junowicz 1973]; Mg2+ [Poulos 1972]; Ca2+ (no lag phase in the reaction obtained, if only Ca2+ is present or both Mg2+ and Ca2+ are present, double strand digestion preferred) [Laskowski 1971]; Co2+ (reaction performs mainly double strand scissions, Co2+ is a better activator than other divalent metals) [Laskowski 1971]; Mg2+ (only single strand cleavage occurs during the lag period of the reaction if only Mg2+ is present) [Laskowski 1971]; Mn2+ (reaction performs mainly double strand scissions) [Laskowski 1971]; Ca2+ (dependent on, D201 and D99 are involved in binding, conformation, protects wild-type and mutant D99A enzymes against trypsin inactivation, not mutant D201A) [Chen 2002]; Mg2+ (dependent on) [Chen 2002]; Mn2+ (activates) [Chen 2002]; metal binding and influence on activity, wild-type and mutant enzymes, overview [Chen 2002]; Ca2+ (in the absence of Ca2+, but with Mg2+ the DNase cleaved the substrate DNA in a single nicking mode) [Chen 2004b]; Ca2+ (two Ca2+ ions that stabilize surface loops as well as an additional metal ion binding site at the active site) [Martínez Valle 2008]
Metals and ions in Bos taurus: Mg2+ (required) [DiRienzo 2009]; Ca2+ (in the presence of Ca2+, native (0.2 U) and inactivated DNase I of 5fold greater enzyme units applied (1.0 U) hydrolyze the Mg2+-DNA substrate forming some linear duplex DNA in addition to the relaxed open-circular DNA, indicating double scission, while 0.2 U of 2-nitro-5-thiosulfobenzoic acid-treated DNase I can only cleave the Mg2+-DNA substrate in a single nicking mode) [Chen 2008a]; Mg2+ (in the absence of Ca2+, only native DNase I cleaves the Mg2+-DNA substrate in a single nicking mode with the formation of only the relaxed open-circular DNA, while the 2-nitro-5-thiosulfobenzoic acid-treated DNase I fails to cleave the plasmid DNA substrate) [Chen 2008a]; Mn2+ (in the presence of Mn2+, native and 2-nitro-5-thiosulfobenzoic acid-treated DNase I of two different enzyme units used are all able to hydrolyze the plasmid DNA substrate in a double scission mode) [Chen 2008a]; Mg2+ (in the presence of Mg2+ only, the wild-type cleaves the Mg2+-DNA substrate in a single nicking mode with the formation of only the relaxed open-circular DNA) [Chen 2008b]; Mn2+ (in the presence of Mn2+, the wild-type is able to hydrolyze the Mn2+-substrate forming-linear duplex DNA in addition to the relaxed open-circular DNA, indicating double scission) [Chen 2008b]; Ca2+ (4 ion-binding pockets, two of them strongly bind Ca2+ while the other two sites coordinate Mg2+) [Gueroult 2010]; Mg2+ (4 ion-binding pockets, two of them strongly bind Ca2+ while the other two sites coordinate Mg2+) [Gueroult 2010]
Activators (+) in Bos taurus: aflatoxin B1 (effective activator below 0.08 mM) [Schabort 1970]; Aflatoxin B2 (effective activator below 0.08 mM) [Schabort 1970]; Aflatoxin M2 (effective activator below 0.08 mM) [Schabort 1970]; His44 may play a critical role in substrate DNA binding in the putative secondary active site, and introduction of sulfhydryl groups at Thr14 and Ser43 may facilitate Mn2+-coordination and further contribute to the catalytic activity of DNase I [Chen 2008b]
Inhibitors (-) in Bos taurus: 2-Nitro-5-thiocyanobenzoic acid (inhibition at identical rates) [Kreuder 1984]; EDTA [Kreuder 1984]; G-actin [Kreuder 1984]; 2-Nitro-5-thiocyanobenzoic acid inactivation by cleavage of peptide chain at positions 14, 40, 72 and 135 [Moore 1981]; Ca2+ inhibitory above 1 mM [Moore 1981]; carbodiimide presence of divalent cations slows the rate of inactivation [Moore 1981]; EGTA inhibition at 0.01 mM in the presence of 2.5 mM Mg2+ [Moore 1981]; G-actin DNase I causes depolymerization of F-actin to form a stable complex of 1 mol DNase I with 1 mol G-actin, this complex inhibits DNase I activity [Moore 1981]; iodoacetate inhibition in the presence of Mn2+ or Ca2+ at pH 7.2 [Moore 1981]; methanesulfonylchloride inactivation at pH 5.0 [Moore 1981]; N-bromosuccinimide inactivation by modification at Trp155 [Moore 1981]; NaCl Na-DNA is inhibitory [Moore 1981]; N-bromosuccinimide (modification of Trp19, Trp155 and Trp 178, Trp155 most cruical for activity) [Sartin 1980]; G-actin (DNase I causes depolymerization of F-actin to form a stable complex of 1 mol DNase I with 1 mol G-actin, this complex inhibits DNase I activity) [Hitchcock 1980]; EGTA [Junowicz 1973]; NaCl [Junowicz 1973, Laskowski 1971]; Tris-HCl buffer [Junowicz 1973]; Aflatoxin B2a (non-competitive inhibitor) [Schabort 1970]; Aflatoxin G2 (non-competitive inhibitor) [Schabort 1970]; Aflatoxin G2a (non-competitive inhibitor) [Schabort 1970]; Aflatoxin M1 (non-competitive inhibitor) [Schabort 1970]; 2-mercaptoethanol (inactivation, reversal by the addition of 4 mM CaCl2, no inactivation if CaCl2 is present during the reducing reaction) [Laskowski 1971]; calf spleen inhibitor protein II (molecular weight: 59000 Da, forms an inhibitory uni-uni molecular complex with DNase I, maximum stability at pH 7) [Laskowski 1971]; calf thymus inhibitor protein (molecular weight: 49000 Da, maximum stability at pH 6) [Laskowski 1971]; iodoacetate (formation of a 3-carboxymethyl histidine per molecule, in the presence of 0.1 M Mn2+ gradual inactivation) [Laskowski 1971]; oligonucleotides (competitive inhibition) [Laskowski 1971]; Bile acids (inhibit the enzyme in concert with cholesterol sulfate) [Iwamori 2000]; Cholesterol sulfate (from human gastric fluid, the sulfate group and the hydrophobic side chain of cholesterol sulfate are indispensable for the inhibitory effect, irreversible, dependent on bile acids, a ratio of 342:1 of bile acids to cholesterol sulfate is required for complete inhibition) [Iwamori 2000]
Inhibitors (-) in Bos taurus: no inhibition by sulfatides and membrane lipids, galactose ceramide, no inhibition by steroid sulfates such as estrone sulfate, pregnenolone sulfate, dehydroepiandrosterone sulfate, no inhibition by DMSO, Tween 20, sodium cholate, and sodium taurocholate [Iwamori 2000]; SDS [Iwamori 2000]; Ca2+ (slight inhibition of mutant D201A) [Chen 2002]; EDTA (current peaks of the Fc-oligo-SH-immobilized electrode are relatively stable within error before and after treatment of DNase I solution with EDTA or RNaseA solution, suggesting that this electrode can be used for the detection of DNase I activity specifically) [Sato 2008]; actin (inhibition of DNase I activity by increasing concentrations of actin dimer. At equimolar actin subunit to DNase I concentration its DNA degrading is inhibited to only about 50%, whereas full inhibition is obtained when the dimer concentration is that of DNase I, i.e., at double monomer concentration, suggesting that only one monomer of the actin dimer is able to inhibit the DNase I activity, although both appear to be able to bind DNase I. Gelsolin segment 1 bound to the dimer inhibits DNase I more effectively than uncomplexed dimer and has a higher affinity to DNase I than dimer alone) [Mannherz 2008]; Trypsin (is less resistant to trypsin than human DNase I, DNase I activity decreases gradually) [Fujihara 2008]; thermal stress substantially perturbs the secondary structure of DNase I. Accordingly, heating of solid DNase I samples to temperatures below or above the apparent denaturation temperatures of the solid protein degrades and hence denatures the protein. For denatured DNase I samples, the residual biological activities after heating to 125°C are 37% and the activities after heating to 210°C are ca. 8%. Thermal denaturation of DNase I in high sensitivity differential scanning calorimetry is not reversible upon cooling of thermally denatured proteins (in contrast to lysozyme). Lyophilised lysozyme better refolds than spray-dried DNase I [Elkordy 2008]; 2-nitro-5-thiosulfobenzoic acid (the presence of Ca2+ or Mg2+ at pH 7.5 results in 80% inactivation without fragmentation of the enzyme. In the absence of metal ions it retains 80% of its activity. It binds DNase I through covalent modification, since dialysis and gel filtration can not reverse the inactivation reaction. After dilution into an acid buffer of pH 4.7, the inactivated enzyme regains about 40% of its initial activity. The inhibitor fails to inactivate other enzymes, suggesting that the inhibition is unique to DNase I) [Chen 2008a]
Inhibitors (-) in Bos taurus: DTNB or Na2SO3 alone do not inactivate DNase I, even in the presence of divalent cations [Chen 2008a]; 2-(2-(4-nitrobenzyl)-5,6,7,8-tetrahydrobenzo[4,5]thieno[2,3-d]pyrimidin-4-yl)isoindoline-1,3-dione [Ts Mavrova 2018]; 2-(2-(pyridin-2-yl)-5,6,7,8-tetrahydrobenzo[4,5]thieno[2,3-d]pyrimidin-4-yl)isoindoline-1,3-dione [Ts Mavrova 2018]; 2-(2-ethyl-5,6,7,8-tetrahydrobenzo[4,5]thieno[2,3-d]pyrimidin-4-yl)isoindoline-1,3-dione [Ts Mavrova 2018]; 2-(3-(trifluoromethyl)phenyl)-5,6,7,8-tetrahydrobenzo[4,5]thieno[2,3-d]pyrimidin-4-amine [Ts Mavrova 2018]; 2-(4-nitrobenzyl)-5,6,7,8-tetrahydrobenzo[4,5]thieno[2,3-d]pyrimidin-4-amine [Ts Mavrova 2018]; 2-(pyridin-2-yl)-5,6,7,8-tetrahydrobenzo[4,5]thieno[2,3-d]pyrimidin-4-amine [Ts Mavrova 2018]; 2-benzyl-5,6,7,8-tetrahydrobenzo[4,5]thieno[2,3-d]pyrimidin-4-amine [Ts Mavrova 2018]; 2-ethyl-5,6,7,8-tetrahydrobenzo[4,5]thieno[2,3-d]pyrimidin-4-amine [Ts Mavrova 2018]; Crystal violet [Ts Mavrova 2018, Kolarevic 2019]
IC50 in Bos taurus: 0.106 mM for 2-(2-(4-nitrobenzyl)-5,6,7,8-tetrahydrobenzo[4,5]thieno[2,3-d]pyrimidin-4-yl)isoindoline-1,3-dione (pH and temperature not specified in the publication) [Ts Mavrova 2018]; 0.128 mM for 2-(4-nitrobenzyl)-5,6,7,8-tetrahydrobenzo[4,5]thieno[2,3-d]pyrimidin-4-amine (pH and temperature not specified in the publication) [Ts Mavrova 2018]; 0.134 mM for 2-(2-(pyridin-2-yl)-5,6,7,8-tetrahydrobenzo[4,5]thieno[2,3-d]pyrimidin-4-yl)isoindoline-1,3-dione (pH and temperature not specified in the publication) [Ts Mavrova 2018]; 0.148 mM for 2-(3-(trifluoromethyl)phenyl)-5,6,7,8-tetrahydrobenzo[4,5]thieno[2,3-d]pyrimidin-4-amine (pH and temperature not specified in the publication) [Ts Mavrova 2018]; 0.148 mM for 2-(2-ethyl-5,6,7,8-tetrahydrobenzo[4,5]thieno[2,3-d]pyrimidin-4-yl)isoindoline-1,3-dione (pH and temperature not specified in the publication) [Ts Mavrova 2018]; 0.156 mM for 2-(pyridin-2-yl)-5,6,7,8-tetrahydrobenzo[4,5]thieno[2,3-d]pyrimidin-4-amine (pH and temperature not specified in the publication) [Ts Mavrova 2018]; 0.195 mM for 2-ethyl-5,6,7,8-tetrahydrobenzo[4,5]thieno[2,3-d]pyrimidin-4-amine (pH and temperature not specified in the publication) [Ts Mavrova 2018]; 0.197 mM for 2-benzyl-5,6,7,8-tetrahydrobenzo[4,5]thieno[2,3-d]pyrimidin-4-amine (pH and temperature not specified in the publication) [Ts Mavrova 2018]; 0.3659 mM for Crystal violet (pH not specified in the publication, temperature not specified in the publication) [Kolarevic 2019]
KM in Bos taurus: for Double-stranded DNA (20 microgram/ml) [Kreuder 1984]; for Double-stranded DNA (values in microgram DNA/ml) [Kreuder 1984]
Specific activity in Bos taurus: units defined as absorbance at 260 nm/ml assay solution [Chen 1998, Kreuder 1984, Funkakoshi 1980]; 908 units/mg protein [Chen 1998]; 938 units/mg protein [Kreuder 1984]; 320 units/mg protein [Funkakoshi 1980]; 975 µmol/min/mg (0.1 M Tris-HCl pH 7.0, 10 mM CaCl2, 10 mM MnCl2, 0.05 mg/ml calf thymus DNA) [Chen 2004a]; 531 µmol/min/mg (mutant G100K/E102P/S103G/G105W, pH 7.0) [Chen 2007]; 962 µmol/min/mg (mutant E102P/S103G, pH 7.0) [Chen 2007]; 968 µmol/min/mg (mutant G100K/G105W, pH 7.0) [Chen 2007]; 1009 µmol/min/mg (wild-type, pH 7.0) [Chen 2007]; 1020 µmol/min/mg (mutant G100W/E102/G/S103P/G105K, pH 7.0) [Chen 2007]; 1092 µmol/min/mg (mutant E102G/S103P, pH 7.0) [Chen 2007]; specificity in DNA-DNase I interaction is mediated by DNA flexibility, which influences the induced-fit transitions required to form productive complexes. Productive DNA-DNase I interactions appear to be governed by one main DNA structural element: the minor groove width. Minor groove dimension results from various molecular mechanisms. For unbent DNA the local flexibility favors a wide minor groove. Since DNA flexibility is highly sequence dependent, base sequence influences the induced-fit transitions required to form DNA-DNase I complexes [Heddi 2010]
Localisation in Bos taurus: cytoplasm [De Maria 2004]
Source tissue in Bos taurus: pancreas [Chen 1998, Bellard 1989, Cobianchi 1987, Suck 1984, Weston 1992, Funkakoshi 1980, Sartin 1980, Hitchcock 1980, Lizarraga 1978, Catley 1973, Junowicz 1973, Poulos 1972, Schabort 1970, Laskowski 1971, Iwamori 2000, Chen 2002, Chen 2004b, Chen 2007, Martínez Valle 2008, N'soukpoé-Kossi 2008, Mannherz 2008, Elkordy 2008, DiRienzo 2009, Krasnorutskii 2008, N'soukpoe-Kossi 2008]; pancreas [Chen 2008a, Chen 2008b, Gueroult 2010, Ts Mavrova 2018, Brown 2015, Das 2017, Kolarevic 2019]; parotid gland [Kreuder 1984]; commercial preparation [Iwamori 2000, Zhou 2012, Nguyen 2014, Kolarevic 2019]; lens fiber [De Maria 2004]; pancreas-parotid [Fujihara 2008]
Post-translational modification in Bos taurus: glycoprotein (carbohydrate-chain at Asn 18) [Chen 1998]; glycoprotein (DNase A with a neutral carbohydrate side-chain, DNase B with a sialic acid carbohydrate side-chain) [Chen 1998, Suck 1984, Kreuder 1984, Catley 1973, Laskowski 1971]; glycoprotein DNase D contains sialic acid in the carbohydrate portion [Moore 1981]; glycoprotein carbohydrate-chain at Asn 18 [Moore 1981]; glycoprotein DNase A with a neutral carbohydrate side-chain, DNase B with a sialic acid carbohydrate side-chain [Moore 1981]; glycoprotein (2 N-acetylglucosamine proximal to the carbohydrate chain at Asn18, followed by a variable number of mannose residues) [Catley 1973]; glycoprotein (DNase A: 2 N-acetylglucosamine residues, 6 mannose residues, DNase B: 1 sialic acid residue, 3 N-acetylglucosamine residues, 5 mannose residues) [Laskowski 1971]; protein exhibits one large essential (C173-C209) disulfide loop and one small non-essential (C101-C104) disulfide loop [Chen 2007]
Variants in Bos taurus: D201A (site-directed mutagenesis, exchange of one of 2 Ca2+-binding site residues, 2-3fold increased Km and decrased Vmax compared to the wild-type enzyme, no double-scission ability, no protection by Ca2+ against trypsin inactivation) [Chen 2002]; D99A (site-directed mutagenesis, exchange of one of 2 Ca2+-binding site residues, 2-3fold increased Km and unaltered Vmax compared to the wild-type enzyme) [Chen 2002]; Delta1 (active enzyme) [Chen 2004a]; Delta1-10 (inactive enzyme) [Chen 2004a]; Delta1-11 (inactive enzyme) [Chen 2004a]; Delta1-2 (inactive enzyme) [Chen 2004a]; DELTA1-3 (inactive enzyme) [Chen 2004a]; Delta1-8 (inactive enzyme) [Chen 2004a]; Delta251-260 (inactive enzyme) [Chen 2004a]; Delta255-260 (inactive enzyme) [Chen 2004a]; Delta256-260 (inactive enzyme) [Chen 2004a]; Delta257-260 (inactive enzyme) [Chen 2004a]; Delta258-260 (inactive enzyme) [Chen 2004a]; Delta259-260 (inactive enzyme) [Chen 2004a]; Delta260 (active enzyme) [Chen 2004a]; L1D (active enzyme) [Chen 2004a]; L1D/L259K (active enzyme) [Chen 2004a]; L1K (active enzyme) [Chen 2004a]; L1K/L259D (active enzyme) [Chen 2004a]; L259A (active enzyme) [Chen 2004a]; L259D (active enzyme) [Chen 2004a]; L259I (active enzyme) [Chen 2004a]; L259K (active enzyme) [Chen 2004a]; L259Y (active enzyme) [Chen 2004a]; C101A (no thioredoxin-like activity as observed for the wild-type) [Chen 2004b]; C173A (active) [Chen 2004b]; C209A (active) [Chen 2004b]; F192C/A217C (active, more heat stable compared to wild-type) [Chen 2004b]; E102G/S103P (mutation in non-essential disulfide motif CESC that exhibits thioredoxn-like activity. DNase I activity similar to wild-type, 4fold increase in thioredoxin-like activity) [Chen 2007]; E102P/S103G (mutation in non-essential disulfide motif CESC that exhibits thioredoxn-like activity. DNase I activity similar to wild-type, 4fold increase in thioredoxin-like activity) [Chen 2007]; G100K/E102P/S103G/G105W (mutation in non-essential disulfide motif CESC that exhibits thioredoxn-like activity. DNase I activity about half of wild-type, 4.5fold increase in thioredoxin-like activity) [Chen 2007]; G100K/G105W (mutation in non-essential disulfide motif CESC that exhibits thioredoxn-like activity. DNase I and thioredoxin-like activity similar to wild-type) [Chen 2007]; G100W/E102/G/S103P/G105K (mutation in non-essential disulfide motif CESC that exhibits thioredoxn-like activity. DNase I activity similar to wild-type, 6fold increase in thioredoxin-like activity) [Chen 2007]
Variants in Bos taurus: N106Q (enzyme activity is lower than that of the wild-type, is unstable to heat, trypsin resistance is similar to that of the wild-type) [Fujihara 2008]; N18Q (enzyme activity is lower than that of the wild-type, is unstable to heat, trypsin resistance is similar to that of the wild-type) [Fujihara 2008]; N18Q/N106Q (enzyme activity is lower than those of the single mutants, is unstable to heat, trypsin resistance decreases in a time-dependent manner) [Fujihara 2008]; H44A (DNase I activity is similar to that of the wild-type) [Chen 2008b]; H44D (inactive, can only cleave the Mn2+-DNA substrate in a single nicking mode) [Chen 2008b]; S43A (in the presence of Mn2+, as the wild-type, is able to hydrolyze the Mn2+-substrate forming-linear duplex DNA in addition to the relaxed open-circular DNA, indicating double scission) [Chen 2008b]; S43A/H44D (inactive, can only cleave the Mn2+-DNA substrate in a single nicking mode) [Chen 2008b]; S43C (in the presence of Mn2+, as the wild-type, is able to hydrolyze the Mn2+-substrate forming-linear duplex DNA in addition to the relaxed open-circular DNA, indicating double scission) [Chen 2008b]; T14A (in the presence of Mn2+, as the wild-type, is able to hydrolyze the Mn2+-substrate forming-linear duplex DNA in addition to the relaxed open-circular DNA, indicating double scission) [Chen 2008b]; T14A/H44D (inactive, can only cleave the Mn2+-DNA substrate in a single nicking mode) [Chen 2008b]; T14A/S43A (in the presence of Mn2+, though being less active than the wild-type, can still cleave the plasmid DNA in the double scission mode) [Chen 2008b]; T14A/S43A/H44D (inactive) [Chen 2008b]; T14A/S43C (DNase I activity is similar to that of the wild-type) [Chen 2008b]; T14C (in the presence of Mn2+, as the wild-type, is able to hydrolyze the Mn2+-substrate forming-linear duplex DNA in addition to the relaxed open-circular DNA, indicating double scission) [Chen 2008b]; T14C/H44D (significant increase in DNase I activity) [Chen 2008b]; T14C/S43A (DNase I activity is similar to that of the wild-type) [Chen 2008b]; T14C/S43A/H44D (significant increase in DNase I activity) [Chen 2008b]
Subunits in Bos taurus: monomer (four active fractions, gel filtration, SDS-PAGE) [Funkakoshi 1980]
Molecular weight in Bos taurus: 29000 Da (SDS-PAGE) [Chen 1998]; 31000 Da [Bellard 1989]; 34000 Da (SDS-PAGE) [Kreuder 1984]; 30070 calculated from amino acid and carbohydrate composition for DNase A [Moore 1981]; 31000 Da (amino acid analysis) [Laskowski 1971]
pH optimum in Bos taurus: 7.8 [Bellard 1989, Kreuder 1984]; 7 [Cobianchi 1987]; 7.5 [Cobianchi 1987]; 8.2 [Kreuder 1984]; 7 (in the presence of Mg2+, pH optima dependent on bivalent metal ions) [Junowicz 1973]; 7 (assay at) [Chen 2002]
Temperature optimum in Bos taurus: 37 °C (assay at) [Iwamori 2000]; 37 °C [Sato 2008]
pH stability in Bos taurus: 4 (activity completely lost) [Kreuder 1984]
Thermal stability in Bos taurus: 65 °C (inactive above 65°C) [Chen 2004b]; both N-linked glycosylation sites N18 and N106 are required for heat stability [Fujihara 2008]; thermal stress substantially perturbs the secondary structure of DNase I. Accordingly, heating of solid DNase I samples to temperatures below or above the apparent denaturation temperatures of the solid protein degrades and hence denatures the protein. For denatured DNase I samples, the residual biological activities after heating to 125°C are 37% and the activities after heating to 210°C are ca. 8% [Elkordy 2008]; 100 °C (DNAse I DNA nicking-activity is less than 50% of the control after 5 min of heating) [DiRienzo 2009]
Stability in Bos taurus: extremely sensitive to inactivation by proteases in the absence of Ca2+ [Moore 1981]; Ca2+ is able to protect DNase completely against inactivation by trypsin [Poulos 1972, Laskowski 1971]; N18 and N106 are both necessary for full enzymatic activity, heat-stability, and trypsin resistance [Fujihara 2008]
Storage in Bos taurus: 37°C, protease free preparation, absence of Ca2+, pH 8.0, more than 10 days [Moore 1981]; 0°C, 10 mM Tris-HCl, pH 7.5, 10 mM MgCl2, 5 mM CaCl2, 30% polyethylene glycol, 4 weeks [Funkakoshi 1980]
Crystal structure in Bos taurus: 2.5 A resolution, alpha-beta-protein, carbohydrate attached to Asn18, active centre close to His 131 [Suck 1984]; complex between DNase I and uncleaved octamer duplex DNA, 2.3 A resolution [Suck 1984, Weston 1992]; H134 and H252 involved in catalysis [Weston 1992]; at 2 A resolution [Martínez Valle 2008]
Cloning in Bos taurus: overexpression in Escherichia coli [Chen 1998]; expression of wild-type and mutant enzymes in Escherichia coli [Chen 2002]; expression in Escherichia coli [Chen 2004a]; expression of wild-type and mutants in COS-7 cells [Fujihara 2008]; into vector pET15b and expressed in Escherichia coli strain BL21(DE3)pLysE [Chen 2008b]
Purification in Bos taurus: overexpressed enzyme [Chen 1998]; high homogeneity by chromatography steps [Kreuder 1984]; conconavalin A-agarose as an effective step for DNases with neutral carbohydrate side-chains, preparing a protease free DNase I [Moore 1981]; near homogeneity by isoelectric focusing and gel filtration [Funkakoshi 1980]; recombinant wild-type and mutant enzymes from Escherichia coli [Chen 2002]; by chromatography on hydroxylapatite [Mannherz 2008]; to homogeneity [Chen 2008b]; commercial preparation [Heddi 2010]
Renaturation in Bos taurus: Thermal denaturation of DNase I in high sensitivity differential scanning calorimetry is not reversible upon cooling of thermally denatured proteins (in contrast to lysozyme). Lyophilised lysozyme better refolds than spray-dried DNase I [Elkordy 2008]
Application in Bos taurus: analysis (preparation of substrates for the nick translation reaction, production of random DNA fragments, analysis of DNA-protein complexes) [Cobianchi 1987]; analysis study of chromatin structure, visualizing cellular microfilaments by DNase I-actin interaction [Moore 1981]; medicine inhibition of viral synthesis by DNase I in cell cultures [Moore 1981]; molecular biology (a DNase bioreactor can be used to remove DNA from RNA samples prior to reverse transcription followed by PCR) [Bencina 2005]; analysis (construction of a sensor electrode carrying Fc-oligo-SH to achieve an electrochemical DNase I assay. Under the optimum conditions of DNase I digestion at 37°C for 30 min, a quantitative analysis can be achieved in the range of 0.0001-0.01 units/microl of DNase I) [Sato 2008]; medicine (usage of DNase 1 as a therapeutic agent in systemic lupus erythematosus) [Martínez Valle 2008]; analysis (graphene-based real-time fluorescent assay of deoxyribonuclease I activity and inhibition. The system is composed of graphene oxide and a fluorescent dye fluorescein amidite-labeled dsDNA substrate. At first, the fluorescence of the substrate is quenched upon addition of graphene oxide. When nuclease is added to the mixture of dsDNA and graphene oxide, hydrolysis of dsDNA is initiated and small DNA fragments are produced. The short fluorescein amidite-linked DNA fragments are released, and the fluorescence gets a restoration. DNase I activity can be quantitatively analyzed by the velocity of the enzymatic reaction, and 1.75 U/ml DNase I can be detected) [Zhou 2012]; degradation (treatment of established 72 h biofilms with 100 microg per ml of DNase for 24 h induces incomplete Listeria monocytogenes biofilm dispersal, with about 25% biofilm remaining compared to control. Addition of proteinase K completely inhibits biofilm formation, and 72 h biofilms including those grown under stimulatory conditions are completely dispersed with 100 microg per ml proteinase K) [Nguyen 2014]; medicine (treatment of established 72 h biofilms with 100 microg per ml of DNase for 24 h induces incomplete Listeria monocytogenes biofilm dispersal, with about 25% biofilm remaining compared to control. Addition of proteinase K completely inhibits biofilm formation, and 72 h biofilms including those grown under stimulatory conditions are completely dispersed with 100 microg per ml proteinase K) [Nguyen 2014]; degradation (the degradation of extracellular DNA with enzymes such as DNase I is a rapid method to remove Campylobacter jejuni biofilms, and is likely to potentiate the activity of antimicrobial treatments and thus synergistically aid disinfection treatments) [Brown 2015]
Application in Bos taurus: pharmacology (bacterial biofilm infections are highly prevalent and are a significant cause of morbidity and mortality. With the rapid emergence of resistance to conventional antibiotic therapies and intrinsic biofilm resistance to antibiotic penetration, Pseudomonas aeruginosa biofilm treatment options are limited. Consequently, novel anti-biofilm strategies to prevent biofilm formation and remove existing biofilms are being sought. Glutathione enhances antibiotic efficiency and effectiveness of DNase I in disrupting Pseudomonas aeruginosa biofilms while also inhibiting pyocyanin activity, Thus facilitating restoration of cell enzymatic activity, confluence and viability) [Das 2017]
Names used in Bos taurus: bp-DNase I [Chen 1998]; DNase A [Moore 1981, Funkakoshi 1980, Lizarraga 1978, Catley 1973, Laskowski 1971]; DNase B [Moore 1981, Funkakoshi 1980, Laskowski 1971]; DNase C [Moore 1981, Funkakoshi 1980, Laskowski 1971]; DNase D [Moore 1981, Funkakoshi 1980, Laskowski 1971]; alkaline deoxyribonuclease [Iwamori 2000]; alkaline DNase [Iwamori 2000]; deoxyribonuclease (pancreatic) [Iwamori 2000]; deoxyribonuclease A [Iwamori 2000]; deoxyribonucleic phosphatase [Iwamori 2000]; DNA endonuclease [Iwamori 2000]; DNA nuclease [Iwamori 2000]; DNA polymerase [Iwamori 2000]; DNAase [Iwamori 2000]; DNase [Iwamori 2000]; DNase I [Iwamori 2000, Bencina 2005, De Maria 2004, Sato 2008, N'soukpoé-Kossi 2008, Mannherz 2008, Fujihara 2008, Elkordy 2008, DiRienzo 2009, Krasnorutskii 2008, N'soukpoe-Kossi 2008, Chen 2008a, Chen 2008b, Heddi 2010, Gueroult 2010, Ts Mavrova 2018, Das 2017]; domase [Iwamori 2000]; dornava [Iwamori 2000]; dornavac [Iwamori 2000]; EC 3.1.4.5 (formerly) [Iwamori 2000]; endodeoxyribinuclease I [Iwamori 2000]; Escherichia coli endonuclease I [Iwamori 2000]; pancreatic deoxyribonuclease [Iwamori 2000, Chen 2002]; pancreatic DNase [Iwamori 2000]; pancreatic dornase [Iwamori 2000]; thymonuclease [Iwamori 2000]; bovine pancreatic DNase [Chen 2004a]; bpDNase [Chen 2004a, Chen 2004b]; bovine pancreatic deoxyribonuclease I [Chen 2004b]; deoxyribonuclease I [Sato 2008, Mannherz 2008, Fujihara 2008, Elkordy 2008]; Dnase1 [Martínez Valle 2008]; type I DNAse I [DiRienzo 2009]; DNaseI [Brown 2015]
Organism in Bos taurus: 4 active compounds: A, B, C, D [Moore 1981]

References:
[Chen 1998] Chen, C.Y.; Lu, S.C.; Liao, T.H. Cloning, sequencing and expression of a cDNA encoding bovine pancreatic deoxyribonuclease I in Escherichia coli: purification and characterization of the recombinant enzyme (1998), Gene, 206, 181-184.
[Bellard 1989] Bellard, M.; Dretzen, G.; Giangrande, A.; Ramain, P. Nuclease digestion of transcriptionally active chromatin (1989), Methods Enzymol., 170, 317-346.
[Cobianchi 1987] Cobianchi, F.; Wilson, S.H. Enzymes for modifying and labeling DNA and RNA (1987), Methods Enzymol., 152, 94-110.
[Suck 1984] Suck, D.; Oefner, C.; Kabsch, W. Three-dimensional structure of bovine pancreatic DNase I at 2.5 angström resolution (1984), EMBO J., 3, 2423-2430.
[Kreuder 1984] Kreuder, V.; Dieckhoff, J.; Sittig, M.; Mannherz, H.G. Isolation, characterization and crystallization of deoxyribonuclease I from bovine and rat parotid gland and its characterization with rabbit skeletal muscle actin (1984), Eur. J. Biochem., 139, 389-400.
[Weston 1992] Weston, S.A.; Lahm, A.; Suck, D. X-ray structure of the DNase I-d(GGTATACC)2 complex at 2.3 A resolution (1992), J. Mol. Biol., 226, 1237-1256.
[Moore 1981] Moore, S. Pancreatic DNase (1981), The Enzymes, 3rd Ed. (Boyer, P. D. , ed. ), 14, 281-296.
[Funkakoshi 1980] Funkakoshi, A.; Tsubota, Y.; Fujii, K.; Ibayashi, H.; Takagi, Y. Simple purification and properties of bovine pancreatic deoxyribonuclease I (1980), J. Biochem., 88, 1113-1118.
[Sartin 1980] Sartin, J.L.; Hugli, T.E.; Liao, T.H. Reactivity of the tryptophan residues in bovine pancreatic deoxyribonuclease with N-bromosuccinimide (1980), J. Biol. Chem., 255, 8633-8637.
[Hitchcock 1980] Hitchcock, S.E. Actin-deoxyribonuclease I interaction (1980), J. Biol. Chem., 255, 5668-5673.
[Lizarraga 1978] Lizarraga, B.; Sanchez-Romero, D.; Gil, A.; Melgar, E. The role of Ca2+ on pH-induced hydrodynamic changes of bovine pancreatic deoxyribonuclease A (1978), J. Biol. Chem., 253, 3191-3195.
[Catley 1973] Catley, B.J. Observations on the carbohydrate moiety of bovine pancreatic deoxyribonuclease A (1973), Arch. Biochem. Biophys., 159, 214-223.
[Junowicz 1973] Junowicz, E.; Spencer, J.H. Studies on bovine pancreatic deoxyribonuclease A 1. Generel properties and activation with different bivalent metals (1973), Biochim. Biophys. Acta, 312, 72-84.
[Poulos 1972] Poulos, T.L.; Price, P.A. Some effects of calcium ions on the structure of bovine pancreatic deoxyribonuclease A (1972), J. Biol. Chem., 247, 2900-2904.
[Schabort 1970] Schabort, J.C.; Pitout, M.J. The relationship between the chemical structure of aflatoxins and their effect on bovine pancreas deoxyribonuclease (1970), Enzymologia, 41, 201-206.
[Laskowski 1971] Laskowski, Sr., M. Deoxyribonuclease I (1971), The Enzymes, 3rd Ed. (Boyer, P. D. , ed. ), 4, 289-311.
[Iwamori 2000] Iwamori, M.; Suzuki, H.; Kimura, T.; Iwamori, Y. Shedding of sulfated lipids into gastric fluid and inhibition of pancreatic DNase I by cholesterol sulfate in concert with bile acids (2000), Biochim. Biophys. Acta, 1487, 268-274.
[Chen 2002] Chen, C.Y.; Lu, S.C.; Liao, T.H. The distinctive functions of the two structural calcium atoms in bovine pancreatic deoxyribonuclease (2002), Protein Sci., 11, 659-668.
[Chen 2004a] Chen, W.J.; Huang, P.T.; Liu, J.; Liao, T.H. Involvement of the N- and C-terminal fragments of bovine pancreatic deoxyribonuclease in active protein folding (2004), Biochemistry, 43, 10653-10663.
[Bencina 2005] Bencina, M.; Bencina, K.; Strancar, A.; Podgornik, A. Immobilization of deoxyribonuclease via epoxy groups of methacrylate monoliths (2005), J. Chromatogr. A, 1065, 83-91.
[De Maria 2004] De Maria, A.; Arruti, C. DNase I and fragmented chromatin during nuclear degradation in adult bovine lens fibers (2004), Mol. Vis., 10, 74-82.
[Chen 2004b] Chen, W.J.; Lee, I.S.; Chen, C.Y.; Liao, T.H. Biological functions of the disulfides in bovine pancreatic deoxyribonuclease (2004), Protein Sci., 13, 875-883.
[Chen 2007] Chen, W.J.; Lo, T.; Lai, Y.S.; Huang, P.T.; Lin, C.C.; Liao, T.H. Construction and characterization of a bifunctional enzyme with deoxyribonuclease I and thioredoxin-like activities (2007), Biochem. Biophys. Res. Commun., 356, 750-755.
[Sato 2008] Sato, S.; Fujita, K.; Kanazawa, M.; Mukumoto, K.; Ohtsuka, K.; Waki, M.; Takenaka, S. Electrochemical assay for deoxyribonuclease I activity (2008), Anal. Biochem., 381, 233-239.
[Martínez Valle 2008] Martínez Valle, F.; Balada, E.; Ordi-Ros, J.; Vilardell-Tarres, M. DNase 1 and systemic lupus erythematosus (2008), Autoimmun. Rev., 7, 359-363.
[N'soukpoé-Kossi 2008] N'soukpoé-Kossi, C.N.; Diamantoglou, S.; Tajmir-Riahi, H.A. DNase I - DNA interaction alters DNA and protein conformations (2008), Biochem. Cell Biol., 86, 244-250.
[Mannherz 2008] Mannherz, H.G.; Ballweber, E.; Hegyi, G.; Goody, R.S. Cross-linked long-pitch actin dimer forms stoichiometric complexes with gelsolin segment 1 and/or deoxyribonuclease I that nonproductively interact with myosin subfragment 1 (2008), Biochemistry, 47, 9335-9343.
[Fujihara 2008] Fujihara, J.; Yasuda, T.; Kunito, T.; Fujii, Y.; Takatsuka, H.; Moritani, T; Takeshita, H. Two N-linked glycosylation sites (Asn18 and Asn106) are both required for full enzymatic activity, thermal stability, and resistance to proteolysis in mammalian deoxyribonuclease I (2008), Biosci. Biotechnol. Biochem., 72, 3197-3205.
[Elkordy 2008] Elkordy, A.A.; Forbes, R.T.; Barry, B.W. Study of protein conformational stability and integrity using calorimetry and FT-Raman spectroscopy correlated with enzymatic activity (2008), Eur. J. Pharm. Sci., 33, 177-190.
[DiRienzo 2009] DiRienzo, J.M.; Cao, L.; Volgina, A.; Bandelac, G.; Korostoff, J.. Functional and structural characterization of chimeras of a bacterial genotoxin and human type I DNAse (2009), FEMS Microbiol. Lett., 291, 222-231.
[Krasnorutskii 2008] Krasnorutskii, M.A.; Buneva, V.N.; Nevinsky, G.A. Immunization of rabbits with DNase I produces polyclonal antibodies with DNase and RNase activities (2008), J. Mol. Recognit., 21, 233-242.
[N'soukpoe-Kossi 2008] N'soukpoe-Kossi, C.N.; Tajmir-Riahi, H.A. DNase I-tRNA interaction (2008), Oligonucleotides, 18, 65-72.
[Chen 2008a] Chen, W.J.; Liao, T.H. 2-Nitro-5-thiosulfobenzoic acid as a novel inhibitor specific for deoxyribonuclease I (2008), Protein J., 27, 240-246.
[Chen 2008b] Chen, W.J.; Huang, P.T.; Cheng, Y.C.; Liao, T.H. Putative secondary active site of bovine pancreatic deoxyribonuclease I (2008), Protein Pept. Lett., 15, 640-646.
[Heddi 2010] Heddi, B.; Abi-Ghanem, J.; Lavigne, M.; Hartmann, B. Sequence-dependent DNA flexibility mediates DNase I cleavage (2010), J. Mol. Biol., 395, 123-133.
[Gueroult 2010] Gueroult, M.; Picot, D.; Abi-Ghanem, J.; Hartmann, B.; Baaden, M. How cations can assist DNase I in DNA binding and hydrolysis (2010), PLoS Comput. Biol., 6, e1001000.
[Zhou 2012] Zhou, Z.; Zhu, C.; Ren, J.; Dong, S. A graphene-based real-time fluorescent assay of deoxyribonuclease I activity and inhibition (2012), Anal. Chim. Acta, 740, 88-92.
[Nguyen 2014] Nguyen, U.T.; Burrows, L.L. DNase I and proteinase K impair Listeria monocytogenes biofilm formation and induce dispersal of pre-existing biofilms (2014), Int. J. Food Microbiol., 187, 26-32.
[Ts Mavrova 2018] Ts Mavrova, A.; Dimov, S.; Yancheva, D.; Kolarevic, A.; Ilic, B.S.; Kocic, G.; Smelcerovic, A. Synthesis and DNase I inhibitory properties of some 5,6,7,8-tetrahydrobenzo[4,5]thieno[2,3-d]pyrimidines (2018), Bioorg. Chem., 80, 693-705 .
[Brown 2015] Brown, H.L.; Hanman, K.; Reuter, M.; Betts, R.P.; van Vliet, A.H. Campylobacter jejuni biofilms contain extracellular DNA and are sensitive to DNase I treatment (2015), Front. Microbiol., 6, 699 .
[Das 2017] Das, T.; Simone, M.; Ibugo, A.I.; Witting, P.K.; Manefield, M.; Manos, J. Glutathione enhances antibiotic efficiency and effectiveness of DNase I in disrupting Pseudomonas aeruginosa biofilms while also inhibiting pyocyanin activity, thus facilitating restoration of cell enzymatic activity, confluence and viability (2017), Front. Microbiol., 8, 2429 .
[Kolarevic 2019] Kolarevic, A.; Ilic, B.; Kocic, G.; Dzambaski, Z.; Smelcerovic, A.; Bondzic, B. Synthesis and DNase I inhibitory properties of some 4-thiazolidinone derivatives (2019), J. Cell. Biochem., 120, 264-274.